MNXR186357: reaction in the MetaNetX namespace

Reaction: L-alanine + glycine + Fatty-Acids + ACP = Acyl-alanylglycinyl-SfmB + 3 H2O
Not balanced or not checked.
Compounds:
- L-alanine (MNXM1105732; chebi:57972), C3H7NO2, charge 0, SMILES C[C@H]([NH3+])C(=O)[O-]
- glycine (MNXM29; chebi:57305), C2H5NO2, charge 0, SMILES [NH3+]CC(=O)[O-]
- Fatty-Acids (MNXM728578; seedM:cpd27058), CHO2*, charge 0, SMILES [*]C(=O)O[H]
- ACP (MNXM740696; seedM:cpd11493)
- Acyl-alanylglycinyl-SfmB (MNXM744203; seedM:cpd36274), C20H33N5O11PS*3, charge 0, SMILES [*][NH2+][C@@H](COP(=O)([O-])OCC(C)(C)[C@@H](O)C(=O)NCCC(=O)NCCSC(=O)CNC(=O)[C@H](C)NC([*])=O)C([*])=O
- H2O (WATER; mnx:WATER), H2O, charge 0, SMILES [H]O[H]

The same reaction in each source database:
- ModelSEED rxn45542: Glycine + L-Alanine + H+ + ACP + Fatty-Acids = 3 H2O + Acyl-alanylglycinyl-SfmB
